MNXR149565: geranyl-diphosphate diphosphate-lyase [cyclizing, (-)-alpha-terpineol-forming]

Reaction: (2E)-geranyl diphosphate (MNXM100) + H2O (WATER) = diphosphate (MNXM11) + (S)-alpha-terpineol (MNXM734480)
Mass and charge balanced.
Compounds:
- (2E)-geranyl diphosphate (MNXM100; chebi:58057), C10H17O7P2, charge -3, SMILES CC(C)=CCC/C(C)=C/COP(=O)([O-])OP(=O)([O-])[O-]
- H2O (WATER; mnx:WATER), H2O, charge 0, SMILES [H]O[H]
- diphosphate (MNXM11; chebi:33019), HO7P2, charge -3, SMILES [H]OP(=O)([O-])OP(=O)([O-])[O-]
- (S)-alpha-terpineol (MNXM734480; chebi:128), C10H18O, charge 0, SMILES CC1=CC[C@@H](C(C)(C)O)CC1
EC numbers: 4.2.3.108 (1,8-cineole synthase); 4.2.3.111 ((-)-alpha-terpineol synthase)

The same reaction in each source database:
- KEGG R06421 (geranyl-diphosphate diphosphate-lyase [cyclizing, (-)-alpha-terpineol-forming]): Geranyl diphosphate + H2O <=> (-)-alpha-Terpineol + Diphosphate
- MetaCyc RXN-5101: geranyl diphosphate + H2O => (-)-(4S)-alpha-terpineol + diphosphate
- Rhea 32551: (2E)-geranyl diphosphate + H2O = (S)-alpha-terpineol + diphosphate
- ModelSEED rxn20209 ((-)-alpha-terpineol synthase; RXN-5101.c; geranyl-diphosphate diphosphate-lyase [cyclizing, (-)-alpha-terpineol-forming]): H2O + Geranyldiphosphate = PPi + H+ + (L)-alpha-Terpineol
